Reaction: CDP-choline (MNXM1103046) + 1-O-alkyl-2-acyl-sn-glycerol (MNXM741340) = CMP (MNXM1103302) + 1-alkyl 2-acylglycerol 3-phosphocholine (MNXM1103959) + H2O (WATER)
Not balanced or not checked.

The same reaction in each source database:
- BiGG: CMP C9H12N3O8P + H+ + H2O H2O + 1-alkyl 2-acylglycerol 3-phosphocholine = CDPcholine C14H25N4O11P2 + 1-alkyl 2-acylglycerol

Names: Alkyl acylglycerol phosphocholine transferase

Source identifiers: BiGG AGLPC
MetaNetX MNXR95531
